CLNS1A: innate immunity interactions
Curated in InnateDB. Organism: Homo sapiens.

CLNS1A interacts with YWHAE (physical association). anti tag coimmunoprecipitation, epithelial cell, embryonic kidney cell line, PMID 20462248; affinity chromatography technology, PMID 20462248